# ATP:D-glycero-beta-D-manno-heptose 7-phosphate 1-phosphotransferase
KEGG reaction R05646

[Equation]
ATP + D-glycero-beta-D-manno-Heptose 7-phosphate <=> ADP + D-glycero-beta-D-manno-Heptose 1,7-bisphosphate

[Compounds]
* ATP (C00002, C10H16N5O13P3)
* ADP (C00008, C10H15N5O10P2)
* D-glycero-beta-D-manno-Heptose 7-phosphate (C07836, C7H15O10P)
* D-glycero-beta-D-manno-Heptose 1,7-bisphosphate (C11472, C7H16O13P2)

[Substrate-product pairs]
* ATP / ADP (RC00002)
* D-glycero-beta-D-manno-Heptose 7-phosphate / D-glycero-beta-D-manno-Heptose 1,7-bisphosphate (RC00078)

[Pathways]
* Biosynthesis of various nucleotide sugars (map00541)
* Metabolic pathways (map01100)
* Biosynthesis of nucleotide sugars (map01250)

[Modules]
* ADP-LDmanHep biosynthesis, sedoheptulose-7P => ADP-LDmanHep (M00064)

[Enzymes]
* D-glycero-beta-D-manno-heptose-7-phosphate kinase (EC 2.7.1.167)

[Orthologs]
* D-beta-D-heptose 7-phosphate kinase / D-beta-D-heptose 1-phosphate adenosyltransferase (gmhC, hldE, K03272): E. coli hldE
* D-glycero-beta-D-manno-heptose-7-phosphate kinase (rfaE1, K21344)

[Cross-references]
* RHEA: 27476
